# NADH-ubiquinone oxidoreductase chain 4 (gene ND4, UniProt B1NZ38, BMDBP00331)

Organism: Bos taurus
Type: enzyme
General function: Energy production and conversion
Specific function: Core subunit of the mitochondrial membrane respiratory chain NADH dehydrogenase (Complex I) that is believed to belong to the minimal assembly required for catalysis. Complex I functions in the transfer of electrons from NADH to the respiratory chain. The immediate electron acceptor for the enzyme is believed to be ubiquinone.

## Associated metabolites
NAD; Ubiquinol; QH2; NADH; Ubiquinone; Ubiquinol-6